Ortholog: Herpesviridae small capsomere-interacting protein
KEGG ortholog K26019
Symbol: VP26, UL35

Pathways
Virion - Herpesvirus (map03266)

Functional classification
KEGG Orthology (KO) > Brite Hierarchies > Viral protein families > Viral proteins
Viral proteins > dsDNA viruses > Human herpes simplex virus 1/2

References
McGeoch DJ et al. The complete DNA sequence of the long unique region in the genome of herpes simplex virus type 1. J Gen Virol 69 ( Pt 7):1531-74 (1988) PMID:2839594
Douglas MW et al. Herpes simplex virus type 1 capsid protein VP26 interacts with dynein light chains RP3 and Tctex1 and plays a role in retrograde cellular transport. J Biol Chem 279:28522-30 (2004) doi:10.1074/jbc.M311671200
